Pathway analysis of the carotenoid biosynthetic and catabolic pathways
The genes and enzymes of the carotenoid metabolic pathway in Vitis vinifera L. Philip R Young, et al. BMC Genomics. 2012;13:243-243. PMC3484060, F2

Pathway analysis of the carotenoid biosynthetic and catabolic pathways. A Mapman heat map representation of the relative changes in gene and metabolites levels at the three stages of berry development (E-L stage 31, -34 and −38). The values for the transcripts (squares) and carotenoids (circles) have been log2-scaled and mean centred. The amplitude of the carotenoid values are scaled up 100x for visualisation. Refer to Additional file : Table SM2 (expression values) and Additional file : Table SM3 (carotenoid concentrations) for the absolute values.
